Kinase: CAMK2D (calcium/calmodulin dependent protein kinase II delta)
Species: Homo sapiens
Database: PhosphoSitePlus kinase-substrate dataset
Notation: residue and position, then seven residues on each side, with modifiable residues in lower case

Substrates (14):
- GLO1 (glyoxalase I): T107 ELTHNWGtEDDETQS in Glyoxalase (in vivo, mouse kinase)
- KCNQ1 (potassium voltage-gated channel subfamily Q member 1): T482 sMPHFMRtNsFAEDL (in vivo and in vitro); S484 PHFMRtNsFAEDLDL in KCNQ_channel (in vivo and in vitro)
- CEACAM1 (CEA cell adhesion molecule 1): S459 LHFGKtGsSGPLQ__ (in vitro); T457 CFLHFGKtGsSGPLQ (in vivo and in vitro)
- TTN (titin): T11922 EVEVPTVtKRERKIP (in vitro); S12022 RRKLRPGsGGEKPPD (in vitro); T11932 ERKIPEPtKVPEIKP (in vitro); T11969 PPVEPEPtPIAAPVT (in vitro); S11878 KEEVVLKsVLRKRPE (in vitro)
- ANKRD28 (ankyrin repeat domain 28): S1011 TNTskTVsFEALPIM (in vitro)
- CAMK2D (calcium/calmodulin dependent protein kinase II delta): T287 sMMHRQEtVDCLKKF (in vivo)
- HDAC4 (histone deacetylase 4): S210 YGKTQHSsLDQSsPP (in vivo and in vitro)
- CACNB2 (calcium voltage-gated channel auxiliary subunit beta 2): T499 RGLSRQEtFDSETQE (in vivo)
- TPD52 (tumor protein D52): S176 kNsPtFksFEEkVEN in TPD52 (in vivo and in vitro)
- OCLN (occludin): S471 LDDyREEsEEyMAAA in Occludin_ELL (in vitro)
- SCN5A (sodium voltage-gated channel alpha subunit 5): T594 LHGkKNStVDCNGVV in Na_trans_cytopl (in vitro); S516 LsLTrGLsRTsMKPR in Na_trans_cytopl (in vitro); T594 LHGkKNStVDCNGVV in Na_trans_cytopl (in vitro, rat kinase); S516 LsLTrGLsRTsMKPR in Na_trans_cytopl (in vitro, rat kinase)
- RNF8 (ring finger protein 8): S157 LRTKRkFsLDELAGP (in vivo)
- KCNJ11 (potassium inwardly rectifying channel subfamily J member 11): T224 MQVVRKTtSPEGEVV in IRK_C (in vivo and in vitro)
- CAMK2B (calcium/calmodulin dependent protein kinase II beta): T287 sMMHRQEtVECLKKF (in vitro)
